methoctramine
Equus caballus, Comparative Toxicogenomics Database, MeSH C054938

Interactions in context:
- methoctramine inhibits the reaction [Scopolamine Derivatives binds to CHRM3 protein] (PMID 12507038)
